Organism: Xanthomonas euvesicatoria pv. vesicatoria (strain 85-10) (Xanthomonas campestris pv. vesicatoria)

Member: 2-dehydro-3-deoxyphosphooctonate aldolase, gene kdsA (XCV1750), UniProt Q3BUT2, EC 2.5.1.55
  D-arabinose 5-phosphate + phosphoenolpyruvate + H2O = 3-deoxy-alpha-D-manno-2-octulosonate-8-phosphate + phosphate [RHEA:14053]
  Location: Cytoplasm
  Evidence for the pathway: by sequence model
Member: 3-deoxy-manno-octulosonate cytidylyltransferase, gene kdsB (XCV2256), UniProt Q3BTC6, EC 2.7.7.38
  3-deoxy-alpha-D-manno-oct-2-ulosonate + CTP = CMP-3-deoxy-beta-D-manno-octulosonate + diphosphate [RHEA:23448]
  Location: Cytoplasm
  Function: Activates KDO (a required 8-carbon sugar) for incorporation into bacterial lipopolysaccharide in Gram-negative bacteria.
  Evidence for the pathway: by sequence model

Pathway: lipopolysaccharide biosynthesis (bacterial outer membrane biogenesis) in Xanthomonas euvesicatoria pv. vesicatoria (strain 85-10) (Xanthomonas campestris pv. vesicatoria).
